BioModels MODEL1006230016: Cloutier2009_EnergyMetabolism_ModelB

Publication: PMID 19828503

This a model from the article:
The control systems structures of energy metabolism.
Cloutier M, Wellstead P. J R Soc Interface 2010 Apr 6;7(45):651-65 19828503 ,
Abstract:
The biochemical regulation of energy metabolism (EM) allows cells to modulate their energetic output depending on available substrates and requirements. To this end, numerous biomolecular mechanisms exist that allow the sensing of the energetic state and corresponding adjustment of enzymatic reaction rates. This regulation is known to induce dynamic systems properties such as oscillations or perfect adaptation. Although the various mechanisms of energy regulation have been studied in detail from many angles at the experimental and theoretical levels, no framework is available for the systematic analysis of EM from a control systems perspective. In this study, we have used principles well known in control to clarify the basic system features that govern EM. The major result is a subdivision of the biomolecular mechanisms of energy regulation in terms of widely used engineering control mechanisms: proportional, integral, derivative control, and structures: feedback, cascade and feed-forward control. Evidence for each mechanism and structure is demonstrated and the implications for systems properties are shown through simulations. As the equivalence between biological systems and control components presented here is generic, it is also hypothesized that our work could eventually have an applicability that is much wider than the focus of the current study.
This model was taken from the CellML repository and automatically converted to SBML.
The original model was: Cloutier M, Wellstead P. (2009) - version=1.0
The original CellML model was created by:
Catherine Lloyd
The University of Auckland


Rules and equations
- d(F6P)/dt = V_hk - (V_pfk - V_pfk2)
- d(F26P)/dt = V_pfk2
- d(GAP)/dt = 2 * V_pfk - V_pk
- d(PYR)/dt = V_pk - (V_op + V_ldh)
- d(LAC)/dt = 2.25 * V_ldh + V_lac
- d(ATP)/dt = (2 * V_pk + 15 * V_op + V_ck - (V_hk + V_pfk + V_pfk2 + V_ATPase)) * (1 - dAMP_dATP)^(-1)
- d(PCr)/dt = -V_ck
- V_hk = Vmax_hk * ATP / (ATP + Km_ATP_hk) * (1 + (F6P / KI_F6P)^4)^(-1)
- V_op = Vmax_op * PYR / (PYR + Km_PYR_op) * ADP / (ADP + Km_ADP_op) * 1 / (1 + 0.1 * 24)
- V_ldh = kf_ldh * PYR - kr_ldh * LAC
- V_ck = kf_ck * PCr * ADP - kr_ck * Cr * ATP
- Cr = PCrtot - PCr
- ADP = ATP / 2 * (-Q_adk + sqrt(u))
- u = Q_adk^2 + 4 * Q_adk * (ANP / ATP - 1)
- dAMP_dATP = -1 + Q_adk / 2 + -0.5 * sqrt(u) + Q_adk * ANP / (ATP * sqrt(u))
- AMP = ANP - (ATP + ADP)
- ATP_inh = ((1 + nATP * ATP / KI_ATP) / (1 + ATP / KI_ATP))^4
- V_pfk = Vmax_pfk * F6P / (F6P + Km_F6P_pfk) * ATP / (ATP + Km_ATP_pfk) * F26P / (F26P + Km_F26P_pfk) * ATP_inh * AMP_act
- V_pfk2 = Vmaxf_pfk2 * ATP / (ATP + Km_ATP_pfk2) * F6P / (F6P + Km_F6P_pfk2) * AMP_pfk2 - Vmaxr_pfk2 * F26P / (F26P + Km_F26P_pfk2)
- V_pk = Vmax_pk * GAP / (GAP + Km_GAP_pk) * ADP / (ADP + Km_ADP_pk) * ATP_inh
- AMP_act = ((1 + AMP / Ka_AMP) / (1 + nAMP * AMP / Ka_AMP))^4
- v_stim = stim * (v1_n + v2_n * (time - to) / t_n_stim * exp(-(time - to) * unitpulseSB / t_n_stim)) * unitpulseSB
- V_ATPase = Vmax_ATPase * ATP / (ATP + Km_ATP) * (1 + v_stim)
- V_lac = Vlac_0 * (1 + v_stim * K_LAC) - K_LAC_eff * LAC
- unitpulseSB = {1 if time >= to and time <= to + tend; otherwise 0}
- AMP_pfk2 = (AMP / Kamp_pfk2)^nh_amp / (1 + (AMP / Kamp_pfk2)^nh_amp)

Parameters
F6P = 0.2; F26P = 0.001; GAP = 0.0405; PYR = 0.1; LAC = 0.5; ATP = 2.402; PCr = 18.14; Vmax_hk = 2.5; Km_ATP_hk = 0.5; KI_F6P = 0.068; Vmax_pfk = 3.85; Km_ATP_pfk = 0.05
Km_F6P_pfk = 0.18; Km_F26P_pfk = 0.01; Vmaxf_pfk2 = 0; Vmaxr_pfk2 = 0; Km_ATP_pfk2 = 0.05; Km_F6P_pfk2 = 0.01; Km_F26P_pfk2 = 0.0001; Vmax_pk = 5; Km_ADP_pk = 0.005; Km_GAP_pk = 0.4; Vmax_op = 1; Km_ADP_op = 0.005
Km_PYR_op = 0.5; kf_ldh = 0; kr_ldh = 0; kf_ck = 0; kr_ck = 0; PCrtot = 20; Vmax_ATPase = 0.9355; Km_ATP = 0.5; Vlac_0 = 0.355; K_LAC_eff = 0.71; K_LAC = 0.641; nATP = 0.4
KI_ATP = 1; nAMP = 0.5; Ka_AMP = 0.05; stim = 1; to = 50; tend = 200; v1_n = 0.5; v2_n = 0; t_n_stim = 2; ANP = 2.51; Q_adk = 0.92; Kamp_pfk2 = 0.005
nh_amp = 2